Organism: Xylella fastidiosa (strain Temecula1 / ATCC 700964)

Sub-pathway: L-threonine from L-aspartate
Step 4 of 5: Homoserine kinase, gene thrB (PD_1272), UniProt Q87C24, EC 2.7.1.39
  L-homoserine + ATP = O-phospho-L-homoserine + ADP + H(+) [RHEA:13985]
  Location: Cytoplasm
  Evidence for the pathway: by sequence model

Pathway: L-threonine biosynthesis (amino-acid biosynthesis) in Xylella fastidiosa (strain Temecula1 / ATCC 700964).
